Ortholog: two-component system, OmpR family, response regulator VanR
KEGG ortholog K18344
Symbol: vanRB, vanR, vanRD

[Pathways]
* Vancomycin resistance (map01502)
* Two-component system (map02020)

[Modules]
* Vancomycin resistance, D-Ala-D-Lac type (M00651)

[Functional classification]
* KEGG Orthology (KO) > Brite Hierarchies > Protein families: signaling and cellular processes > Two-component system
* KEGG Orthology (KO) > Brite Hierarchies > Protein families: signaling and cellular processes > Antimicrobial resistance genes
* Two-component system > OmpR family > VanS-VanR (VanB type vancomycin resistance)
* Antimicrobial resistance genes > Gene sets > Vancomycin resistance modules > Vancomycin resistance, D-Ala-D-Lac type

[Cross-references]
* COG: COG0745 COG0784
* GO: 0000156

[References]
* Evers S and Courvalin P. Regulation of VanB-type vancomycin resistance gene expression by the VanS(B)-VanR (B) two-component regulatory system in Enterococcus faecalis V583. J Bacteriol 178:1302-9 (1996) PMID:8631706
* Chancey ST et al. Acquired inducible antimicrobial resistance in Gram-positive bacteria. Future Microbiol 7:959-78 (2012) doi:10.2217/fmb.12.63
